RHEA:60852: a 5'-end (5'-triphosphoguanosine)-adenosine in mRNA + S-adenosyl-L-methionine = a 5'-end (N(7)-methyl 5'-triphosphoguanosine)-adenosine in mRNA + S-adenosyl-L-homocysteine

Left side:
- a 5'-end (5'-triphosphoguanosine)-adenosine in mRNA: GENERIC:15680; reactive part a 5'-end (5'-triphospho-guanosine)-adenosine residue (CHEBI:143973)
- S-adenosyl-L-methionine [S-adenosyl-L-methionine zwitterion]: CHEBI:59789; formula C15H23N6O5S, charge 1; SMILES C[S+](CC[C@H]([NH3+])C(=O)[O-])C[C@H]1O[C@@H](n2cnc3c(N)ncnc32)[C@H](O)[C@@H]1O
Right side:
- a 5'-end (N(7)-methyl 5'-triphosphoguanosine)-adenosine in mRNA: GENERIC:15682; reactive part a 5'-end (N(7)-methyl 5'-triphospho-guanosine)-adenosine residue (CHEBI:143974)
- S-adenosyl-L-homocysteine [S-adenosyl-L-homocysteine zwitterion]: CHEBI:57856; formula C14H20N6O5S, charge 0; SMILES Nc1ncnc2c1ncn2[C@@H]1O[C@H](CSCC[C@H]([NH3+])C(=O)[O-])[C@@H](O)[C@H]1O
Reaction SMILES (left to right): *O[C@H]1[C@@H](O)[C@H](N2C=NC3=C2N=CN=C3N)O[C@@H]1COP(=O)([O-])OP(=O)([O-])OP(=O)([O-])OC[C@H]1O[C@@H](N2C=NC3=C2N=C(N)NC3=O)[C@H](O)[C@@H]1O.C[S+](CC[C@H]([NH3+])C(=O)[O-])C[C@H]1O[C@@H](N2C=NC3=C2N=CN=C3N)[C@H](O)[C@@H]1O>>*O[C@H]1[C@@H](O)[C@H](N2C=NC3=C2N=CN=C3N)O[C@@H]1COP(=O)([O-])OP(=O)([O-])OP(=O)([O-])OC[C@H]1O[C@@H](N2C=[N+](C)C3=C2N=C(N)NC3=O)[C@H](O)[C@@H]1O.NC1=NC=NC2=C1N=CN2[C@@H]1O[C@H](CSCC[C@H]([NH3+])C(=O)[O-])[C@@H](O)[C@H]1O
Status: approved, chemically balanced.
Specific form of: a 5'-end (5'-triphosphoguanosine)-(purine-ribonucleoside) in mRNA + S-adenosyl-L-methionine = a 5'-end (N(7)-methyl 5'-triphosphoguanosine)-(purine-ribonucleoside) in mRNA + S-adenosyl-L-homocysteine (RHEA:11220)

Literature: PMID:1058472, PMID:27317694, PMID:1194287, PMID:629955, PMID:1194286
